Ndufaf6 (MGI:MGI:1924197)
Organism: Mus musculus
Type: Gene Ontology causal activity model

Other statements:
- Ndufaf6 (located in mitochondrion) [high throughput direct assay: PMID 18614015]